EC 7.6.2.1: P-type phospholipid transporter

Other names: flippase; phospholipid-transporting ATPase
Class: Translocases (EC 7.-.-.-) > Catalysing the translocation of other compounds (EC 7.6.-.-) > Linked to the hydrolysis of a nucleoside triphosphate (EC 7.6.2.-)
Reaction catalysed:
- ATP + H2O + phospholipidSide 1 = ADP + phosphate + phospholipidSide 2
Comments:
- A P-type ATPase that undergoes covalent phosphorylation during the transport cycle.
- Different forms of the enzyme move phospholipids such as phosphatidylcholine, lyso-phosphatidylcholine, phosphatidylserine, phosphatidylethanolamine, phosphatidyglycerol, sphingomyelin and glucosylceramide from one membrane face to the other ('flippase').
- Formerly EC 3.6.3.1.
Cofactors recorded on its proteins: Mg(2+) (50)

Swiss-Prot proteins (83 in 15 organisms):
- Arabidopsis thaliana (Mouse-ear cress): ALA10 (Q9LI83), ALA11 (Q9SAF5), ALA12 (P57792), ALA1 (P98204), ALA2 (P98205), ALA3 (Q9XIE6), ALA4 (Q9LNQ4), ALA5 (Q9SGG3), ALA6 (Q9SLK6), ALA7 (Q9LVK9), ALA8 (Q9LK90), ALA9 (Q9SX33)
- Bos taurus (Bovine): ABCA4 (F1MWM0), ATP8A1 (Q29449), ATP8A2 (C7EXK4), ATP9B (A1A4J6)
- Caenorhabditis elegans: tat-1 (Q9U280), tat-5 (G5EBH1)
- Cricetulus griseus (Chinese hamster) (Cricetulus barabensis griseus): ABCB1 (P21448), ABCB4 (P23174)
- Danio rerio (Zebrafish) (Brachydanio rerio): atp9b (F1Q4S1)
- Homo sapiens (Human): ABCA1 (O95477), ABCA3 (Q99758), ABCA4 (P78363), ABCA7 (Q8IZY2), ABCA12 (Q86UK0), ATP10A (O60312), ATP10B (O94823), ATP10D (Q9P241), ATP11A (P98196), ATP11B (Q9Y2G3), ATP11C (Q8NB49), ATP8A1 (Q9Y2Q0), ATP8A2 (Q9NTI2), ATP8B1 (O43520), ATP8B2 (P98198), ATP8B3 (O60423), ATP8B4 (Q8TF62), ATP9A (O75110), ATP9B (O43861), ABCB1 (P08183), ABCB4 (P21439)
- Macaca fascicularis (Crab-eating macaque) (Cynomolgus monkey): ATP10D (Q9GKS6)
- Mus musculus (Mouse): Abca1 (P41233), Abca3 (Q8R420), Abca4 (O35600), Abca12 (E9Q876), Atp10a (O54827), Atp10b (B1AWN4), Atp10d (Q8K2X1), Atp11a (P98197), Atp11b (Q6DFW5), Atp11c (Q9QZW0), Atp8a1 (P70704), Atp8a2 (P98200), Atp8b1 (Q148W0), Atp8b2 (P98199), Atp8b3 (Q6UQ17), Atp8b5 (A3FIN4), Atp9a (O70228), Atp9b (P98195), Abcb1a (P21447), Abcb1b (P06795), Abcb4 (P21440)
- Oryctolagus cuniculus (Rabbit): ATP11B (Q9N0Z4)
- Rattus norvegicus (Rat): Abca3 (A0A0G2K1Q8), Atp8b1 (D4AA47), Atp9b (D4ABB8), Abcb1 (P43245), Abcb4 (Q08201)
- Saccharomyces cerevisiae (strain ATCC 204508 / S288c) (Baker's yeast): DRS2 (P39524), DNF2 (Q12675), DNF1 (P32660), NEO1 (P40527), DNF3 (Q12674)
- Schizosaccharomyces pombe (strain 972 / ATCC 24843) (Fission yeast): SPBC887.12 (O94296), neo1 (Q10309), dnf1 (Q9UT43), dnf2 (Q09891), SPAC4F10.16c (O36028)
- Thermochaetoides thermophila (strain DSM 1495 / CBS 144.50 / DAOM 24625 / IMI 039719) (Chaetomium thermophilum): DNF1 (G0S196)
- Verticillium dahliae (strain VdLs.17 / ATCC MYA-4575 / FGSC 10137) (Verticillium wilt): DRS2 (G2X7W6)
- Xenopus tropicalis (Western clawed frog) (Silurana tropicalis): atp8b1 (Q5BL50)
